Reaction: NAD+ + 4-Hydroxy-3-methoxy-benzenemethanol <-> NADH + H+ + 4-Hydroxy-3-methoxy-benzaldehyde (SABIO-RK)

Homo sapiens: alcohol dehydrogenase (EC 1.1.1.1).
  - 4-Hydroxy-3-methoxy-benzenemethanol + NAD+ => NADH + H+ + 4-Hydroxy-3-methoxy-benzaldehyde; rate law Michaelis-Menten; recombinant; pH 10, 25 °C; concentration(NAD+) 0.0024 M, kcat/Km(4-Hydroxy-3-methoxy-benzenemethanol) 42.33 M^-1 s^-1, kcat 0.4667 s^-1, Km(4-Hydroxy-3-methoxy-benzenemethanol) 0.011 M
Homo sapiens: alcohol dehydrogenase (EC 1.1.1.1), ADH4 (P08319). Source: Physical and enzymatic properties of a class II alcohol dehydrogenase isozyme of human liver: pi-ADH (PMID 6397223).
  - 4-Hydroxy-3-methoxy-benzenemethanol + NAD+ => NADH + 4-Hydroxy-3-methoxy-benzaldehyde + H+; tissue liver; pH 10, 25 °C; kcat 8.667 s^-1, Km(4-Hydroxy-3-methoxy-benzenemethanol) 3.4e-05 M, concentration(NAD+) 0.0024 M, kcat/Km(4-Hydroxy-3-methoxy-benzenemethanol) 2.5e+05 M^-1 s^-1